The glucose-6-phosphate transporter - hexose-6-phosphate dehydrogenase - 11Beta-hydroxysteroid dehydrogenase type 1 triad
G6PT-H6PDH-11βHSD1 triad in the liver and its implication in the pathomechanism of the metabolic syndrome. Ibolya Czegle, et al. World J Hepatol. 2012 Apr 27;4(4):129-138. PMC3345537, F1

The glucose-6-phosphate transporter - hexose-6-phosphate dehydrogenase - 11β-hydroxysteroid dehydrogenase type 1 triad. Local glucocorticoid activation is catalyzed by a triad of the endoplasmic reticulum, composed by glucose-6-phosphate-transporter, hexose-6-phosphate dehydrogenase and 11β-hydroxysteroid dehydrogenase type 1. The role of their cooperation is the enhancement of local glucocorticoid effect. PPP: pentose phosphate pathway; G6PT: Glucose-6-phosphate transporter; H6PDH: Hexose-6-phosphate dehydrogenase; 11βHSD1: 11β-hydroxysteroid dehydrogenase type 1; NADP: Nicotinamide adenine dinucleotide phosphate; ER: Endoplasmic reticulum.
